Dolichyl-diphosphooligosaccharide biosynthesis

Organism: Oryza sativa
Source: Plant Reactome R-OSA-1119573; GO: oligosaccharide biosynthetic process (GO:0009312)

dolichyl-diphosphooligosaccharide biosynthesis
Developed by Gramene.org

Parent pathway: Carbohydrate metabolism

Steps in order:

Reaction 1: Dolichol kinase
dolichol + CTP => dolichyl-phosphate + CDP
Compartment: cytosol
A dolichol is converted into a dolichyl phosphate by enzymatic activity of an unknown gene product.
Leads to: step 16, step 2, step 17

Reaction 2: UDP-N-acetylglucosamine--dolichyl-phosphate N-acetylglucosaminephosphotransferase
dolichyl-phosphate + UDP-GlcNAc => N-acetylglucosaminyl-diphosphodolichol + UMP
Compartment: cytosol
Enzyme or catalyst: UDP-N-acetylglucosamine--dolichyl-phosphate N-acetylglucosaminephosphotransferase (LOC_OS07G46640.1) (Os07g0661100), UDP-N-acetylglucosamine-dolichyl-phosphate N-acetylglucosaminephosphotransferase activity (EC 2.7.8.15)
A dolichyl phosphate is converted into an N-acetylglucosaminyl-diphosphodolichol by enzymatic activity of UDP-N-acetylglucosamine--dolichyl-phosphate N-acetylglucosaminephosphotransferase.
Where:
  UDP-GlcNAc = UDP-N-acetyl-alpha-D-glucosamine(2-)
  UMP = uridine 5'-monophosphate(2-)
Leads to: step 3

Reaction 3: N-acetylglucosaminyldiphosphodolichol N-acetylglucosaminyltransferase
N-acetylglucosaminyl-diphosphodolichol + UDP-GlcNAc => (N-acetylglucosaminyl)2-diphosphodolichol + UDP
Compartment: cytosol
An N-acetylglucosaminyl-diphosphodolichol is converted into an (N-acetylglucosaminyl)2-diphosphodolichol by enzymatic activity of an un known gene product.
Leads to: step 4

Reaction 4: Chitobiosyldiphosphodolichol alpha-mannosyltransferase
(N-acetylglucosaminyl)2-diphosphodolichol + GDP-Man => mannosyl-(N-acetylglucosaminyl)2-diphosphodolichol + GDP
Compartment: cytosol
An (N-acetylglucosaminyl)2-diphosphodolichol is converted into a mannosyl-(N-acetylglucosaminyl)2-diphosphodolichol by enzymatic activity of an unknown gene product.
Where:
  GDP-Man = GDP-alpha-D-mannose(2-)
Leads to: step 5

Reaction 5: mannosyl-(N-acetylglucosaminyl)2-diphosphodolichol+GDP-D-mannose->(mannosyl)2-(N-acetylglucosaminyl)2-diphosphodolichol+GDP
mannosyl-(N-acetylglucosaminyl)2-diphosphodolichol + GDP-Man => (mannosyl)2-(N-acetylglucosaminyl)2-diphosphodolichol + GDP
Compartment: cytosol
Enzyme or catalyst: Mannosyltransferase II, GDP-Man:Man(1)GlcNAc(2)-PP-Dol alpha-1,3-mannosyltransferase activity (EC 2.4.1.132)
A mannosyl-(N-acetylglucosaminyl)2-diphosphodolichol is converted into a (mannosyl)2-(N-acetylglucosaminyl)2-diphosphodolichol by enzymatic activity of GDP-Man:Man(1)GlcNAc(2)-PP-Dol alpha-1,3-mannosyltransferase.
Where:
  Mannosyltransferase II = any of GPI mannosyltransferase 1 (LOC_OS03G46750.1) (Os03g0670200), dolichyl-P-Man Man-PP-dolichyl mannosyltransferase (LOC_OS01G07720.1), Alg9-like mannosyltransferase protein (LOC_OS02G02110.1), Alg9-like mannosyltransferase protein (LOC_OS01G39810.1) (Os01g0580100)
Leads to: step 6

Reaction 6: (mannosyl)2-(N-acetylglucosaminyl)2-diphosphodolichol+GDP-D-mannose->(mannosyl)3-(N-acetylglucosaminyl)2-diphosphodolichol+GDP
(mannosyl)2-(N-acetylglucosaminyl)2-diphosphodolichol + GDP-Man => (mannosyl)3-(N-acetylglucosaminyl)2-diphosphodolichol + GDP
Compartment: cytosol
Enzyme or catalyst: Mannosyltransferase II
A (mannosyl)2-(N-acetylglucosaminyl)2-diphosphodolichol is converted into a (mannosyl)3-(N-acetylglucosaminyl)2-diphosphodolichol by enzymatic activity of mannosyltransferase II.
Leads to: step 7

Reaction 7: (mannosyl)3-(N-acetylglucosaminyl)2-diphosphodolichol+GDP-D-mannose->(mannosyl)4-(N-acetylglucosaminyl)2-diphosphodolichol+GDP
(mannosyl)3-(N-acetylglucosaminyl)2-diphosphodolichol + GDP-Man => (mannosyl)4-(N-acetylglucosaminyl)2-diphosphodolichol + GDP
Compartment: cytosol
Leads to: step 8

Reaction 8: (mannosyl)4-(N-acetylglucosaminyl)2-diphosphodolichol+GDP-D-mannose->(mannosyl)5-(N-acetylglucosaminyl)2-diphosphodolichol+GDP
(mannosyl)4-(N-acetylglucosaminyl)2-diphosphodolichol + GDP-Man => (mannosyl)5-(N-acetylglucosaminyl)2-diphosphodolichol + GDP
Compartment: cytosol
Leads to: step 9

Reaction 9: (mannosyl)5-(N-acetylglucosaminyl)2-diphosphodolichol+dolichyl beta-D-mannosyl phosphate->(mannosyl)6-(N-acetylglucosaminyl)2-diphosphodolichol+dolichyl-phosphate
(mannosyl)5-(N-acetylglucosaminyl)2-diphosphodolichol + dolichyl beta-D-mannosyl phosphate => (mannosyl)6-(N-acetylglucosaminyl)2-diphosphodolichol + dolichyl-phosphate
Compartment: cytosol
Leads to: step 10

Reaction 10: (mannosyl)6-(N-acetylglucosaminyl)2-diphosphodolichol+dolichyl beta-D-mannosyl phosphate->(mannosyl)7-(N-acetylglucosaminyl)2-diphosphodolichol+dolichyl-phosphate
(mannosyl)6-(N-acetylglucosaminyl)2-diphosphodolichol + dolichyl beta-D-mannosyl phosphate => (mannosyl)7-(N-acetylglucosaminyl)2-diphosphodolichol + dolichyl-phosphate
Compartment: cytosol
Enzyme or catalyst: Mannosyltransferase II
A (mannosyl)6-(N-acetylglucosaminyl)2-diphosphodolichol is converted into a (mannosyl)7-(N-acetylglucosaminyl)2-diphosphodolichol by enzymatic activity of mannosytransferase II.
Leads to: step 11

Reaction 11: (mannosyl)7-(N-acetylglucosaminyl)2-diphosphodolichol+dolichyl beta-D-mannosyl phosphate->(mannosyl)8-(N-acetylglucosaminyl)2-diphosphodolichol+dolichyl-phosphate
(mannosyl)7-(N-acetylglucosaminyl)2-diphosphodolichol + dolichyl beta-D-mannosyl phosphate => (mannosyl)8-(N-acetylglucosaminyl)2-diphosphodolichol + dolichyl-phosphate
Compartment: cytosol
Leads to: step 12

Reaction 12: (mannosyl)8-(N-acetylglucosaminyl)2-diphosphodolichol+dolichyl beta-D-mannosyl phosphate->(mannosyl)9-(N-acetylglucosaminyl)2-diphosphodolichol+dolichyl-phosphate
(mannosyl)8-(N-acetylglucosaminyl)2-diphosphodolichol + dolichyl beta-D-mannosyl phosphate => (mannosyl)9-(N-acetylglucosaminyl)2-diphosphodolichol + dolichyl-phosphate
Compartment: cytosol
Enzyme or catalyst: Mannosyltransferase II
A (mannosyl)8-(N-acetylglucosaminyl)2-diphosphodolichol is converted into a (mannosyl)9-(N-acetylglucosaminyl)2-diphosphodolichol by enzymatic activity of mannosyltransferase II
Leads to: step 13

Reaction 13: (mannosyl)9-(N-acetylglucosaminyl)2-diphosphodolichol+dolichyl beta-D-glucosyl phosphate->glucosyl-(mannosyl)9-(N-acetylglucosaminyl)2-diphosphodolichol+dolichyl-phosphate
(mannosyl)9-(N-acetylglucosaminyl)2-diphosphodolichol + DbGP => glucosyl-(mannosyl)9-(N-acetylglucosaminyl)2-diphosphodolichol + dolichyl-phosphate
Compartment: cytosol
Enzyme or catalyst: glucosyltransferase
A (mannosyl)9-(N-acetylglucosaminyl)2-diphosphodolichol is converted into a glucosyl-(mannosyl)9-(N-acetylglucosaminyl)2-diphosphodolichol by enzymatic activity of glucosyltransferase.
Where:
  DbGP = dolichyl beta-D-glucosyl phosphate
  glucosyltransferase = any of CSLA6 - cellulose synthase-like family A; mannan synthase (LOC_OS02G51060.1), glucosyltransferase (LOC_OS02G45580.1), glucosyltransferase (LOC_OS09G21170.1)
Leads to: step 14

Reaction 14: glucosyl-(mannosyl)9-(N-acetylglucosaminyl)2-diphosphodolichol+dolichyl beta-D-glucosyl phosphate->(glucosyl)2(mannosyl)9-(N-acetylglucosaminyl)2-diphosphodolichol+dolichyl-phosphate
glucosyl-(mannosyl)9-(N-acetylglucosaminyl)2-diphosphodolichol + DbGP => (glucosyl)2(mannosyl)9-(N-acetylglucosaminyl)2-diphosphodolichol + dolichyl-phosphate
Compartment: cytosol
Enzyme or catalyst: glucosyltransferase
A glucosyl-(mannosyl)9-(N-acetylglucosaminyl)2-diphosphodolichol is converted into a (glucosyl)2(mannosyl)9-(N-acetylglucosaminyl)2-diphosphodolichol by enzymatic activity of glucosyltransferase.
Leads to: step 15

Reaction 15: (glucosyl)2(mannosyl)9-(N-acetylglucosaminyl)2-diphosphodolichol+dolichyl beta-D-glucosyl phosphate->oligosaccharide-diphosphodolichol+dolichyl-phosphate
(glucosyl)2(mannosyl)9-(N-acetylglucosaminyl)2-diphosphodolichol + DbGP => oligosaccharide-diphosphodolichol + dolichyl-phosphate
Compartment: cytosol
Where:
  oligosaccharide-diphosphodolichol = dolichyl diphosphooligosaccharide

Reaction 16: Dolichyl-phosphate beta-D-mannosyltransferase
dolichyl-phosphate + GDP-Man => dolichyl beta-D-mannosyl phosphate + GDP
Compartment: cytosol
A dolichyl phosphate is converted into a dolichyl Beta-D-mannosyl phosphate.

Reaction 17: Dolichyl-phosphate beta-glucosyltransferase
dolichyl-phosphate + UDP-Glc => DbGP + UDP
Compartment: cytosol
A dolichyl phosphate is converted into a dolichyl Beta-D-glucosyl phosphate.
Where:
  UDP-Glc = UDP-alpha-D-glucose(2-)

Genes (8): CSLA6, LOC_OS01G07720, LOC_OS02G02110.1, LOC_OS02G45580.1, LOC_OS09G21170.1, Os01g0580100, Os03g0670200, Os07g0661100